Variant: JAM3 mutation
KEGG variant 83700v1, Homo sapiens
Type: Loss of function
Gene: JAM3  junctional adhesion molecule C isoform 1 precursor

## Variations
mutations; OmimVar: 606871

## Networks
IgSF CAM signaling (nt06546)

## Diseases
Hemorrhagic destruction of the brain, subependymal calcification, and cataracts (H01301)

## References
Mochida GH et al. A homozygous mutation in the tight-junction protein JAM3 causes hemorrhagic destruction of the brain, subependymal calcification, and congenital cataracts. Am J Hum Genet 87:882-9 (2010) doi:10.1016/j.ajhg.2010.10.026
